Itaconyl-CoA (cpd00416) in ModelSEED biochemistry

formula C26H35N7O19P3S, charge -5, mass 875.0; SMILES C=C(CC(=O)SCCNC(=O)CCNC(=O)[C@H](O)C(C)(C)COP(=O)([O-])OP(=O)([O-])OC[C@H]1O[C@@H](n2cnc3c(N)ncnc32)[C@H](O)[C@@H]1OP(=O)([O-])[O-])C(=O)[O-]; InChIKey NFVGYLGSSJPRKW-CITAKDKDSA-I

Synonyms: 3'-phosphonatoadenosine 5'-{3-[(3R)-4-{[3-({2-[(3-carboxybut-3-enoyl)sulfanyl]ethyl}amino)-3-oxopropyl]amino}-3-hydroxy-2,2-dimethyl-4-oxobutyl] diphosphate}

KEGG C00531; MetaCyc CPD-1137; ChEBI 57381; BiGG itaccoa

Formed in:
- ATP + CoA + Itaconate <=> ADP + Phosphate + Itaconyl-CoA (rxn01731, EC 6.2.1.5)
- CoA + GTP + Itaconate <=> Phosphate + GDP + Itaconyl-CoA (rxn01732, EC 6.2.1.4)
- CoA + ITP + Itaconate <=> Phosphate + IDP + Itaconyl-CoA (rxn01733, EC 6.2.1.4)
- Succinyl-CoA + Itaconate <=> Succinate + Itaconyl-CoA (rxn01734, EC 2.8.3.20, 2.8.3.7)
- Citramalyl-CoA <=> H2O + Itaconyl-CoA (rxn01804, EC 4.2.1.56)
- L-Citramalyl-CoA <=> H2O + Itaconyl-CoA (rxn01805, EC 4.2.1.56)
- Acetyl-CoA + Itaconate <=> Acetate + Itaconyl-CoA (rxn40352)